dctSRP
Bacillus subtilis 168, DBTBS 4.1

Genes; Synonyms; Direction; Genome position; function, COG ID and conserved groups, where given
dctS; ydbF; +; 497768..499375; COG3290T
dctR; ydbG; +; 499365..500045; COG4565KT
dctP; ydbH; +; 500166..501431; COG1301C
Operon evidence: Northern blotting (3.8 kb transcript)
Reference: Asai K, et al. (2000), Genbank AB001488
Comments: An internal promoter in front of dctP leads to a 1.3 kb transcript
Binding factor
Regulation; Location; Absolute position; Binding seq.(cis-element); Experimental evidence
CcpA; Negative; -43:+7; 500081..500130; TCATAAACTTCCCCAGACTGTATGAAAACGCTATCATTCTAGTAAGAAAG
Miwa Y, et al. (2000): RG Asai K, et al. (2000): DP RG DB
SigA; Promoter; -43:+7; 500081..500130; TCATAAACTTCCCCAGACTGTATGAAAACGCTATCATTCTAGTAAGAAAG
Asai K, et al. (2000): PE
DctR; Positive; ND; ND; ND
Asai K, et al. (2000): DB OV RG
Terminator sequence; Absolute position; Position from stop codon; Free energy [kcal/mol]
Downstream of
AAGAACGGCCCATCCATGGGCCGTTTTTTTAATTGTTT >>>>>>> <<<<<<<
dctP
